Organism: Thermus thermophilus (strain ATCC 27634 / DSM 579 / HB8)

Sub-pathway: 1-deoxy-D-xylulose 5-phosphate from D-glyceraldehyde 3-phosphate and pyruvate
Step 1 of 1: 1-deoxy-D-xylulose-5-phosphate synthase, gene dxs (TTHA0006), UniProt Q5SMD7, EC 2.2.1.7
  D-glyceraldehyde 3-phosphate + pyruvate + H(+) = 1-deoxy-D-xylulose 5-phosphate + CO2 [RHEA:12605]
  Cofactors: Mg(2+), thiamine diphosphate
  Function: Catalyzes the acyloin condensation reaction between C atoms 2 and 3 of pyruvate and glyceraldehyde 3-phosphate to yield 1-deoxy-D-xylulose-5-phosphate (DXP).
  Evidence for the pathway: by sequence model

Pathway: 1-deoxy-D-xylulose 5-phosphate biosynthesis (metabolic intermediate biosynthesis) in Thermus thermophilus (strain ATCC 27634 / DSM 579 / HB8).
